A KEGG ortholog group

Name of this ortholog: MFS transporter, DHA2 family, multidrug resistance protein
KEGG ortholog K18934
Symbol: lmrS
